Candidate Homo sapiens genes, from OCR of the figure and alias matching: CIT, IDH1, IDH2, CS, GLS, MAL

Caption: Schematic representation of metabolism in WSSV-infected hemocytes showing the aerobic glycolysis, glutamine metabolism and lipogenesis pathways at the WSSV genome replication stage (12 hpi). This figure was compiled from data obtained in the present study and previous studies (–, ). Enzymes are shown in boxes where red indicates an upregulated enzyme and yellow indicates the enzyme was unchanged. Oxidative glutamine metabolism and reductive carboxylation are indicated by blue and red arrows, respectively. Green arrows represent aerobic glycolysis and the pentose phosphate pathway (PPP). WSSV-triggered lipogenesis, which is triggered at the late stage, is shown in purple. Round boxes and gray arrows indicate enzyme activity and signaling pathways. Pyr, pyruvate; CS, citrate synthase; FA, fatty acids. All other abbreviations are the same as for .
Paper: Glutamine Metabolism in Both the Oxidative and Reductive Directions Is Triggered in Shrimp Immune Cells (Hemocytes) at the WSSV Genome Replication Stage to Benefit Virus Replication. Shu-Ting He, et al. Front Immunol. 2019;10:2102. PMC6737011, F9
Pathway figure: Metabolism in WSSV-infected hemocytes showing the aerobic glycolysis, glutamine metabolism and lipogenesis pathways at the WSSV genome replication stage (12 hpi)
